A drug

Properties:
  Formula: C19H28O
  Exact mass: 272.2140
  Mol weight: 272.42

Efficacy:
  Antianxiety

Name of this drug: Fasedienol (USAN/INN)
KEGG drug D12524

Classification:
  Target-based classification of drugs > G Protein-coupled receptors > Others > Vomeronasal pheromone > V1R

Comment:
  Neurosteroid
  Intranasal treatment of anxiety in social anxiety disorder

Cross-references:
  CAS: 23062-06-8
  PubChem: 497620937
